Drug: Koi (JP19)
KEGG drug D06899
Also called: Saccharum granorum; Malt extract

[Properties]
  Source: Zea mays, Manihot esculenta, Solanum tuberosum, Ipomoea batatas, Oryza sativa
  Component: Maltose, D-Glucose, Maltotriose

[Efficacy]
  Analeptic, Analgesic, Antitussive, Sedative

[Classification]
  Therapeutic category of drugs in Japan > 5  Crude drugs and Chinese medicine formulations > 51  Crude drugs > 510  Crude drugs > 5100  Crude drugs
  Risk category of Japanese OTC drugs > Third-class OTC drugs > Crude drugs > Koi (saccharum granorum)
  Traditional Chinese Medicine in Japan > Crude drugs > Drugs for Qi > Drugs for replenishing Qi
  Crude drugs > Monocot plants > Poaceae (grass family)
  Drugs listed in the Japanese Pharmacopoeia > Crude drugs

[Comment]
  glycated starch (maize, cassava, potato, sweet potato and rice)
  Therapeutic category: 5100
  Product: D06899<JP>

[Cross-references]
  PubChem: 51091241
